colibactin biosynthesis hybrid nonribosomal peptide/polyketide synthase
KEGG ortholog K26577
Symbol: clbK

Pathways:
Nonribosomal peptide structures (map01054)
